MNXR118808: reaction in the MetaNetX namespace

Reaction: D-glucose (MNXM1364061) + a protopanaxadiol-type ginsenoside with a single glucosyl residue at position 20 (MNXM148005) = a protopanaxadiol-type ginsenoside with two glucosyl residues at position 20 (MNXM148841) + H2O (WATER)
Not balanced or not checked.
EC numbers: 3.2.1.z

The same reaction in each source database:
- MetaCyc RXN-14622: a protopanaxadiol-type ginsenoside with two glucosyl residues at position 20 + H2O => a protopanaxadiol-type ginsenoside with a single glucosyl residue at position 20 + D-glucopyranose
